Pathway: glycolysis
Organism: Pyropia yezoensis (Susabi-nori) (Porphyra yezoensis)

Class: Carbohydrate degradation

Sub-pathway: pyruvate from D-glyceraldehyde 3-phosphate
Step 3 of 5: 2,3-bisphosphoglycerate-independent phosphoglycerate mutase, gene gpmI, UniProt Q1XDA8, EC 5.4.2.12
  (2R)-2-phosphoglycerate = (2R)-3-phosphoglycerate [RHEA:15901]
  Cofactors: Mn(2+)
  Location: Plastid, chloroplast
  Function: Catalyzes the interconversion of 2-phosphoglycerate and 3-phosphoglycerate.
  Evidence for the pathway: by sequence model
